Decrease, dihydrotestosterone (DHT) levels leads to Decrease, androgen receptor activation
Key event relationship 1935, AOP-Wiki
Upstream event: Decrease, dihydrotestosterone (DHT) levels
Downstream event: Decrease, androgen receptor activation

Taxa (evidence): mammals (high)
Life stages: During development and at adulthood (high)
Sex: Mixed (high)

Part of:
- Inhibition of 17α-hydrolase/C 10,20-lyase (Cyp17A1) activity leads to birth reproductive defects (cryptorchidism) in male (mammals) (AOP 288)
- 5α-reductase inhibition leading to short anogenital distance (AGD) in male (mammalian) offspring (AOP 305)
- 5α-reductase inhibition leading to hypospadias in male (mammalian) offspring (AOP 571)
- 5α-reductase inhibition leading to increased nipple retention (NR) in male (rodent) offspring (AOP 576)

Description:
Dihydrotestosterone (DHT) is a primary ligand for the Androgen receptor (AR), a nuclear receptor and transcription factor. DHT is an endogenous sex hormone that is synthesized from e.g. testosterone by the enzyme 5α-reductase in different tissues and organs (Davey & Grossmann, 2016; Marks, 2004). In the absence of ligand (e.g. DHT) the AR is localized in the cytoplasm in complex with molecular chaperones. Upon ligand binding, AR is activated, translocated into the nucleus, and dimerizes to carry out its ‘genomic function’ (Davey & Grossmann, 2016). Hence, AR transcriptional function is directly dependent on the presence of ligands, with DHT being a more potent AR activator than testosterone (Grino et al, 1990). Reduced levels of DHT may thus lead to reduced AR activation. Besides its genomic actions, the AR can also mediate rapid, non-genomic second messenger signaling (Davey and Grossmann, 2016). Decreased DHT levels that lead to reduced AR activation can thus entail downstream effects on both genomic and non-genomic signaling.

Evidence collection:
This KER is considered canonical knowledge and supporting literature was mainly sourced from key review articles from the open literature.

Biological plausibility:
The biological plausibility of KER1935 is considered high.
The activation of AR is dependent on binding of ligands (though a few cases of ligand-independent AR activation has been shown, see uncertainties and inconsistencies), primarily testosterone and DHT in mammals (Davey and Grossmann, 2016; Schuppe et al., 2020). Without ligand activation, the AR will remain in the cytoplasm associated with heat-shock and other chaperones and not be able to carry out its canonical (‘genomic’) function. Upon androgen binding, the AR undergoes a conformational change, chaperones dissociate, and a nuclear localization signal is exposed. The androgen/AR complex can now translocate to the nucleus, dimerize and bind AR response elements to regulate target gene expression (Davey and Grossmann, 2016; Eder et al., 2001). AR transcriptional activity and specificity is regulated by co-activators and co-repressors in a cell-specific manner (Heinlein and Chang, 2002).
The requirement for androgens binding to the AR for transcriptional activity has been extensively studied and proven and is generally considered textbook knowledge. The OECD test guideline no. 458 uses DHT as the reference chemical for testing androgen receptor activation in vitro (OECD, 2020). In the absence of DHT during development caused by 5α-reductase deficiency (i.e. still in the presence of testosterone), male fetuses fail to masculinize properly. This is evidenced by, for instance, individuals with congenital 5α-reductase deficiency conditions (Costa et al., 2012); conditions not limited to humans (Robitaille and Langlois, 2020), testifying to the importance of specifically DHT for AR activation and subsequent masculinization of certain reproductive tissues.
Binding of testosterone or DHT has differential effects in different tissues. E.g. in the developing mammalian male, testosterone is required for development of the internal sex organs (epididymis, vas deferens, and the seminal vesicles), whereas DHT is crucial for development of the external sex organs (Keller et al., 1996; Robitaille and Langlois, 2020).

Empirical evidence:
The empirical support for KER1935 is considered high.
Dose concordance:
- Increasing concentrations of DHT lead to increasing AR activation in vitro in AR reporter gene assays (OECD, 2020; Williams et al., 2017).
Indirect (supporting) evidence:
- In cell lines where proliferation can be induced by androgens (such as prostate cancer cells), proliferation can be used as a readout for AR activation. Finasteride, a 5α-reductase inhibitor, dose-dependently decreases AR-mediated prostate cancer cell line proliferation (Bologna et al., 1995). 0.001 µM finasteride decreased the growth rate with 44%, 0.1 µM decreased the growth rate with 80%.
- Specific events of masculinization during development are dependent on AR activation by DHT, including the development and length of the perineum which can be measured as the anogenital distance (AGD, (Schwartz et al., 2019)). E.g. a dose-dependent effect of rat in utero exposure to the 5α-reductase inhibitor finasteride was observed on the length of the AGD, where 0.01 mg/kg bw/day finasteride reduced the AGD measured at pup day 1 by 8%, whereas 1 mg/kg bw/day reduced the AGD by 23% (Bowman et al., 2003).
Other evidence:
- Male individuals with congenital 5α-reductase deficiency (absence of DHT) fail to masculinize properly (Costa et al., 2012).
- A major driver of prostate cancer growth is AR activation (Davey and Grossmann, 2016; Huggins and Hodges, 1941). Androgen deprivation is used as treatment including 5α-reductase inhibitors to reduce DHT levels (Aggarwal et al., 2010).

Uncertainties and inconsistencies:
Ligand-independent actions of the AR have been identified. To what extent and of which biological consequences is not well defined (Bennesch and Picard, 2015).
It should be noted that in tissues that are not DHT-dependent but rather respond to T, a decrease in DHT level may not influence AR activation significantly in that specific tissue.

Known modulating factors:
Modulating Factor (MF) | MF Specification | Effect(s) on the KER | Reference(s)
Age | AR expression changes with aging | Tissue-specific alterations in AR activity with aging | (Supakar et al., 1993; Wu et al., 2009)
Genotype | Number of CAG repeats in the first exon of AR | Decreased AR activation with increased number of CAGs | (Chamberlain et al., 1994; Tut et al., 1997)
Androgen deficiency syndrome | Low circulating testosterone levels due to primary (testicular) or secondary (pituitary-hypothalamic) hypogonadism | Reduced levels of circulating testosterone, precurser of DHT | (Bhasin et al., 2010)
Castration | Removal of testicles | Reduced levels of circulating testosterone, precurser of DHT | (Krotkiewski et al., 1980)

Response-response relationship:
There is a positive dose-response relationship between increasing concentrations of DHT and AR activation (Dalton et al., 1998; OECD, 2020). However, there is not enough data, or overview of the data, to define a quantitative linkage in vivo, and such a relationship will differ between biological systems (species, tissue, cell type).

Time scale:
Upon DHT binding to the AR, a conformational change that brings the amino (N) and carboxy (C) termini into close proximity occurs with a t1/2 of approximately 3.5 minutes, around 6 minutes later, the AR dimerizes as shown in transfected HeLa cells (Schaufele et al., 2005). Addition of 5 nM DHT to the culture medium of ‘AR-resistant’ transfected prostatic cancer cells resulted in a rapid (from 15 minutes, maximal at 30 minutes) nuclear translocation of the AR with minimal residual cytosolic expression (Nightingale et al., 2003). AR and promoter interactions occur within 15 minutes of ligand binding, and RNA polymerase II and coactivator recruitment are then proposed to occur transiently with cycles of approximately 90 minutes (Kang et al., 2002).

Feedback loops:
Androgens have been shown to upregulate and downregulate AR expression as well as 5α-reductase expression, but for 5α-reductase, each isoform in each tissue is differently regulated by androgens and can display sexual dimorphism (Lee and Chang, 2003; Robitaille and Langlois, 2020). The quantitative impact of such adaptive expression changes is unknown.

Taxonomic applicability:
Taxonomic applicability
KER-1935 is assessed applicable to mammals, as DHT and AR activation are known to be related in mammals. It is, however, acknowledged that this KER most likely has a much broader domain of applicability, extending to non-mammalian vertebrates. AOP developers are encouraged to add additional relevant knowledge to expand on the applicability to also include other vertebrates.
Sex applicability
KER-1935 is assessed applicable to both sexes, as DHT activates AR in both males and females.
Life-stage applicability
KER-1935 is considered applicable to developmental and adult life stages, as DHT-mediated AR activation is relevant when the AR is expressed.

References:
Aggarwal, S., Thareja, S., Verma, A., Bhardwaj, T.R., Kumar, M., 2010. An overview on 5α-reductase inhibitors. Steroids 75, 109–153. https://doi.org/10.1016/j.steroids.2009.10.005
Bennesch, M.A., Picard, D., 2015. Minireview: Tipping the Balance: Ligand-Independent Activation of Steroid Receptors. Mol. Endocrinol. 29, 349–363. https://doi.org/10.1210/ME.2014-1315
Bhasin, S., Cunningham, G.R., Hayes, F.J., Matsumoto, A.M., Snyder, P.J., Swerdloff, R.S., Montori, V.M., 2010. Testosterone Therapy in Men with Androgen Deficiency Syndromes: An Endocrine Society Clinical Practice Guideline. J. Clin. Endocrinol. Metab. 95, 2536–2559. https://doi.org/10.1210/JC.2009-2354
Bologna, M., Muzi, P., Biordi, L., Festuccia, C., Vicentini, C., 1995. Finasteride dose-dependently reduces the proliferation rate of the LnCap human prostatic cancer cell line in vitro. Urology 45, 282–290. https://doi.org/10.1016/0090-4295(95)80019-0
Bowman, C.J., Barlow, N.J., Turner, K.J., Wallace, D.G., Foster, P.M.D., 2003. Effects of in Utero Exposure to Finasteride on Androgen-Dependent Reproductive Development in the Male Rat. Toxicol. Sci. 74, 393–406. https://doi.org/10.1093/TOXSCI/KFG128
Chamberlain, N.L., Driver, E.D., Miesfeld, R.L., 1994. The length and location of CAG trinucleotide repeats in the androgen receptor N-terminal domain affect transactivation function. Nucleic Acids Res. 22, 3181. https://doi.org/10.1093/NAR/22.15.3181
Costa, E.F., Domenice, S., Sircili, M., Inacio, M., Mendonca, B., 2012. DSD due to 5α-reductase 2 deficiency - From diagnosis to long term outcome. Semin. Reprod. Med. 30, 427–431. https://doi.org/10.1055/S-0032-1324727/ID/JR00766-20/BIB
Dalton, J.T., Mukherjee, A., Zhu, Z., Kirkovsky, L., Miller, D.D., 1998. Discovery of nonsteroidal androgens. Biochem. Biophys. Res. Commun. 244, 1–4. https://doi.org/10.1006/bbrc.1998.8209
Davey, R.A., Grossmann, M., 2016. Androgen Receptor Structure, Function and Biology: From Bench to Bedside. Clin. Biochem. Rev. 37, 3–15.
Eder, I.E., Culig, Z., Putz, T., Nessler-Menardi, C., Bartsch, G., Klocker, H., 2001. Molecular Biology of the Androgen Receptor: From Molecular Understanding to the Clinic. Eur. Urol. 40, 241–251. https://doi.org/10.1159/000049782
Grino, P.B., Griffin, J.E., Wilson, J.D., 1990. Testosterone at High Concentrations Interacts with the Human Androgen Receptor Similarly to Dihydrotestosterone. Endocrinology 126, 1165–1172. https://doi.org/10.1210/endo-126-2-1165
Heinlein, C.A., Chang, C., 2002. Androgen Receptor (AR) Coregulators: An Overview. Endocr. Rev. 23, 175–200. https://doi.org/10.1210/EDRV.23.2.0460
Huggins, C., Hodges, C. V., 1941. Studies on prostatic cancer: I. The effect of castration, of estrogen and of androgen injection on serum phosphatases in metastatic carcinoma of the prostate. Cancer Res. 1, 293–297.
Kang, Z., Pirskanen, A., Jänne, O.A., Palvimo, J.J., 2002. Involvement of proteasome in the dynamic assembly of the androgen receptor transcription complex. J. Biol. Chem. 277, 48366–48371. https://doi.org/10.1074/jbc.M209074200
Keller, E.T., Ershler, W.B., Chang, C., 1996. The androgen receptor: a mediator of diverse responses. Front. Biosci. (Landmark Ed) 1, 59–71. https://doi.org/10.2741/A116
Krotkiewski, M., Kral, J.G., Karlsson, J., 1980. Effects of castration and testosterone substitution on body composition and muscle metabolism in rats. Acta Physiol. Scand. 109, 233–237. https://doi.org/10.1111/J.1748-1716.1980.TB06592.X
Lee, D.K., Chang, C., 2003. Expression and Degradation of Androgen Receptor: Mechanism and Clinical Implication. J. Clin. Endocrinol. Metab. 88, 4043–4054. https://doi.org/10.1210/JC.2003-030261
Marks, L.S., 2004. 5Alpha-Reductase: History and Clinical Importance. Rev. Urol. 6 Suppl 9, S11-21.
Nightingale, J., Chaudhary, K.S., Abel, P.D., Stubbs, A.P., Romanska, H.M., Mitchell, S.E., Stamp, G.W.H., Lalani, E.N., 2003. Ligand Activation of the Androgen Receptor Downregulates E-Cadherin-Mediated Cell Adhesion and Promotes Apoptosis of Prostatic Cancer Cells. Neoplasia 5, 347. https://doi.org/10.1016/S1476-5586(03)80028-3
OECD, 2020. Test No. 458: Stably Transfected Human Androgen Receptor Transcriptional Activation Assay for Detection of Androgenic Agonist and Antagonist Activity of Chemicals, OECD Guidelines for the Testing of Chemicals, Section 4. OECD Publishing, Paris. https://doi.org/10.1787/9789264264366-en
Robitaille, J., Langlois, V.S., 2020. Consequences of steroid-5α-reductase deficiency and inhibition in vertebrates. Gen. Comp. Endocrinol. 290. https://doi.org/10.1016/j.ygcen.2020.113400
Schaufele, F., Carbonell, X., Guerbadot, M., Borngraeber, S., Chapman, M.S., Ma, A.A.K., Miner, J.N., Diamond, M.I., 2005. The structural basis of androgen receptor activation: Intramolecular and intermolecular amino-carboxy interactions. Proc. Natl. Acad. Sci. U. S. A. 102, 9802–9807. https://doi.org/10.1073/pnas.0408819102
Schuppe, E.R., Miles, M.C., Fuxjager, M.J., 2020. Evolution of the androgen receptor: Perspectives from human health to dancing birds. Mol. Cell. Endocrinol. 499, 110577. https://doi.org/10.1016/J.MCE.2019.110577
Schwartz, C.L., Christiansen, S., Vinggaard, A.M., Axelstad, M., Hass, U., Svingen, T., 2019. Anogenital distance as a toxicological or clinical marker for fetal androgen action and risk for reproductive disorders. Arch. Toxicol. 93, 253–272. https://doi.org/10.1007/s00204-018-2350-5
Supakar, P.C., Song, C.S., Jung, M.H., Slomczynska, M.A., Kim, J.M., Vellanoweth, R.L., Chatterjee, B., Roy, A.K., 1993. A novel regulatory element associated with age-dependent expression of the rat androgen receptor gene. J. Biol. Chem. 268, 26400–26408. https://doi.org/10.1016/S0021-9258(19)74328-2
Tut, T.G., Ghadessy, F.J., Trifiro, M.A., Pinsky, L., Yong, E.L., 1997. Long Polyglutamine Tracts in the Androgen Receptor Are Associated with Reduced Trans-Activation, Impaired Sperm Production, and Male Infertility. J. Clin. Endocrinol. Metab. 82, 3777–3782. https://doi.org/10.1210/JCEM.82.11.4385
Williams, A.J., Grulke, C.M., Edwards, J., McEachran, A.D., Mansouri, K., Baker, N.C., Patlewicz, G., Shah, I., Wambaugh, J.F., Judson, R.S., Richard, A.M., 2017. The CompTox Chemistry Dashboard: a community data resource for environmental chemistry. J. Cheminform. 9, 61. https://doi.org/10.1186/s13321-017-0247-6
Wu, D., Lin, G., Gore, A.C., 2009. Age-related Changes in Hypothalamic Androgen Receptor and Estrogen Receptor α in Male Rats. J. Comp. Neurol. 512, 688. https://doi.org/10.1002/CNE.21925